Pathway: pyridoxine 5'-phosphate biosynthesis
Organism: Aliarcobacter butzleri (strain RM4018) (Arcobacter butzleri)

Class: Cofactor biosynthesis

Sub-pathway: pyridoxine 5'-phosphate from D-erythrose 4-phosphate
Step 5 of 5: Pyridoxine 5'-phosphate synthase, gene pdxJ (Abu_0650), UniProt A8ESJ1, EC 2.6.99.2
  3-amino-2-oxopropyl phosphate + 1-deoxy-D-xylulose 5-phosphate = pyridoxine 5'-phosphate + phosphate + 2 H2O + H(+) [RHEA:15265]
  Location: Cytoplasm
  Evidence for the pathway: by sequence model
